Organism: Thermotoga neapolitana (strain ATCC 49049 / DSM 4359 / NBRC 107923 / NS-E)

Sub-pathway: (R)-pantoate from 3-methyl-2-oxobutanoate
Step 1 of 2: 3-methyl-2-oxobutanoate hydroxymethyltransferase, gene panB (CTN_0926), UniProt B9K819, EC 2.1.2.11
  (6R)-5,10-methylene-5,6,7,8-tetrahydrofolate + 3-methyl-2-oxobutanoate + H2O = 2-dehydropantoate + (6S)-5,6,7,8-tetrahydrofolate [RHEA:11824]
  Cofactors: Mg(2+)
  Location: Cytoplasm
  Function: Catalyzes the reversible reaction in which hydroxymethyl group from 5,10-methylenetetrahydrofolate is transferred onto alpha-ketoisovalerate to form ketopantoate.
  Evidence for the pathway: by sequence model

Pathway: (R)-pantothenate biosynthesis (cofactor biosynthesis) in Thermotoga neapolitana (strain ATCC 49049 / DSM 4359 / NBRC 107923 / NS-E).
